Pimozide
Rattus norvegicus, Comparative Toxicogenomics Database, MeSH D010868

Pimozide results in increased expression of protein:
- Fos (PMID 19467297)

Interactions in context:
- istradefylline inhibits the reaction [Pimozide results in increased expression of FOS protein] (PMID 19467297)
- Tropicamide promotes the reaction [Pimozide results in increased expression of FOS protein] (PMID 19467297)
- Pimozide results in decreased secretion of and results in decreased glycosylation of LHB protein (PMID 3896764)

Effects on cell and tissue processes:
- Pimozide results in decreased cell population proliferation, in Brain, Cell Line, Tumor (PMID 12130671)
- Pimozide results in decreased glycosylation, in Pituitary Gland, Cells, Cultured (PMID 3896764)
- Pimozide results in decreased renal sodium excretion, in Kidney (PMID 11039)
